Automatic matches of the figure's words to Homo sapiens gene names (unchecked): BCR, MYD88, IRAK4, CD79B, CD79A, SYK, TYK2, JAK1, CARD11, IRAK1, BTK, STAT1, STAT3, TRAF6, MALT1, BCL10, IRF4, MTOR

Caption: Systematic analysis of genes in pathways upstream of the nuclear factor-κB (NF-κB) complex revealed a large repertoire of diffuse large B cell lymphoma (DLBCL)-specific genetic alterations in B cell receptor (BCR) and myeloid differentiation primary response 88 (MYD88) pathways. The presence of these mutations leads to aberrant activation of the canonical p50-RELA heterodimer and associated tumour dependency. These mutations, which are more frequent in the activated B cell (ABC) subtype of DLBCL, have provided the rationale for the clinical development of several BCR pathway inhibitors, such as ibrutinib, a Bruton tyrosine kinase (BTK) inhibitor. CARD11, caspase recruitment domain family member 11; IFN, interferon; IL, interleukin; IRAK, IL-1 receptor-associated kinase; IRF4, interferon regulatory factor 4; ITAM, immune receptor tyrosine-based activation motif; JAK1, Janus kinase 1; MALT1, mucosa-associated lymphoid tissue lymphoma translocation protein 1; PKC, protein kinase C; STAT, signal transducer and activator of transcription; TIR, Toll-interleukin receptor; TRAF6, TNF receptor associated factor 6. Adapted with permission from REF. , Nature Publishing Group.
Paper: The recurrent architecture of tumour initiation, progression and drug sensitivity. Andrea Califano, et al. Nat Rev Cancer. ;17(2):116-130. PMC5541669, F3
Pathway figure: Recurrent architecture of tumour initiation, progression and drug sensitivity
